EC 3.2.1.52: beta-N-acetylhexosaminidase (BRENDA) (part 23 of 23)
Reaction: hydrolysis of terminal non-reducing N-acetyl-D-hexosamine residues in N-acetyl-beta-D-hexosaminides

Names used:
- the enzyme belongs to the glycosyl hydrolase family 3, GH3; Thermotoga neapolitana, Thermotoga maritima MSB8 [Choi 2009]
- 3-beta-N-acetylglucosaminidase; Cellulomonas fimi [Mayer 2006]
- Am2301; Akkermansia muciniphila [Wang 2018]
- Am2446; Akkermansia muciniphila [Wang 2018]
- At1g65600/F5I14_13; Arabidopsis thaliana [Strasser 2007]
- beta-glucosidase; Symbiobacterium thermophilum, Cellulomonas fimi [Ogawa 2006, Mayer 2006]
- beta-HEX; Paenibacillus sp. TS12 [Sumida 2009]
- beta-HexNAcase; Oryza sativa [Jin 2002]
- beta-hexosaminidase; Oryctolagus cuniculus, Rattus norvegicus, Mus musculus, Homo sapiens [Andersson 2005, Gehlhar 2005, Arfi 2006, Tropak 2007b, Koo 2008, Olszewska 2009, Macauley 2005, Stubbs 2006]
- beta-hexosaminidase A; Homo sapiens, Caenorhabditis elegans [Sharma 2003, Lemieux 2006, Akeboshi 2007, Tropak 2007a, Gutternigg 2007]
- beta-hexosaminidase B; Homo sapiens [Mark 2003]
- beta-hexosaminidase I; Capsicum annuum [Jagadeesh 2002]
- beta-hexosaminidase II; Capsicum annuum [Jagadeesh 2002]
- beta-N-acetyl-D-glucosaminidase; Scylla serrata, Penaeus vannamei [Xie 2009a, Xie 2009b]
- beta-N-acetyl-D-hexosaminidase; Ostrinia furnacalis [Yang 2008, Dong 2019]
- beta-N-acetylglucosaminidase; Cellulomonas fimi, Phlebotomus papatasi, Homo sapiens, Bacteroides thetaiotaomicron, Drosophila melanogaster, Bos taurus, Thermotoga neapolitana, Thermotoga maritima MSB8, Bacillus subtilis, Palaemon carinicauda [Mayer 2006, Jacobson 2007, Scaffidi 2007, Kim 2009, Gao 2001, Choi 2009, Jiang 2019, Sun 2018]
- Beta-N-acetylhexosaminidase; Aspergillus flavus, Aspergillus oryzae, Aspergillus parasiticus, Trichoderma harzianum, Penicillium oxalicum, Aspergillus flavipes, Aspergillus tamarii, Symbiobacterium thermophilum, Cellulomonas fimi, Spodoptera frugiperda, Phlebotomus papatasi, Aspergillus niger, Canavalia ensiformis, Paenibacillus sp. TS12 [Nieder 2004, Ogawa 2006, Mayer 2006, Tomiya 2006, Jacobson 2007, Dowd 2007, Sumida 2009]
- beta-N-acetylhexosaminidase A; Homo sapiens [Rountree 2009, Tropak 2015]
- beta-N-acetylhexosaminidase B; Homo sapiens [Dong 2019, Tropak 2015]
- beta-Nacetylhexosaminidase S; Homo sapiens [Rountree 2009]
- beta-NAHA; Lactococcus lactis [Nguyen 2012]
- bifunctional exo-beta-glucosidase/N-acetyl-beta-glucosaminidase; Saccharolobus solfataricus [Ferrara 2014]
- BmCHI-h; Bombyx mori [Daimon 2006]
- BmGlcNAcase 1; Bombyx mori [Kokuho 2010]
- BmGlcNAcase 2; Bombyx mori [Kokuho 2010]
- BmNPV CHIA; Bombyx mori nucleopolyhedrovirus [Daimon 2006]
- CbsA; Thermotoga neapolitana [Choi 2009]
- Chi-I; Salinivibrio costicola [Aunpad 2007]
- Chi-II (Chi-II is derived from Chi-I by C-terminal processing); Salinivibrio costicola [Aunpad 2007]
- chitobiase; Coccidioides posadasii [Lunetta 2010]
- chitobiase 2; Coccidioides posadasii [Lunetta 2010]
- CpGV V-CHIA; Cydia pomonella granulovirus [Daimon 2007]
- dispersin B; Aggregatibacter actinomycetemcomitans [Manuel 2007]
- DmHEXA; Drosophila melanogaster [Cattaneo 2006]
- DmHEXB; Drosophila melanogaster [Cattaneo 2006]
- DspB; Aggregatibacter actinomycetemcomitans [Manuel 2007]
- endo-beta-N-acetylglucosaminidase [Trimble 1982]
- EXC1Y; Trichoderma harzianum [Ramot 2004]
- EXC2Y; Trichoderma harzianum [Ramot 2004]
- exo-acting chitinase; Stachybotrys elegans [Taylor 2002]
- exo-beta-D-N-acetylglucosaminidase; Clostridium perfringens [Ficko-Blean 2009]
- exo-beta-hexosaminidase; Trichinella spiralis [Bruce 2006]
- exo-type beta-N-acetylhexosaminidase; Streptomyces alfalfae [Lv 2019]
- exochitinase; Salinivibrio costicola, Kluyveromyces lactis, Aspergillus sp. [Aunpad 2007, Jablonowski 2007, Rattanakit 2007]
- F3F20.4 protein; Arabidopsis thaliana [Strasser 2007]
- FDL; Tribolium castaneum [Hogenkamp 2008]
- GH84C; Clostridium perfringens [Ficko-Blean 2009]
- GlcNAcase; Drosophila melanogaster [Kim 2009]
- Hex; Streptomyces plicatus, Homo sapiens, Aspergillus versicolor, Talaromyces flavus, Aspergillus oryzae, Stackebrandtia nassauensis, Streptomyces alfalfae [Amorelli 2008, Olszewska 2009, Ho 2010, Bojarova 2019, Kulik 2015, Skerlova 2018, Wang 2019, Lv 2019, Shen 2018]
- Hex A; Homo sapiens [Lemieux 2006, Dudzik 2008, Szajda 2008, Tropak 2015]
- Hex B; Homo sapiens, Felis catus [Mark 2003, Dudzik 2008, Szajda 2008, Bradbury 2009, Tropak 2015]
- Hex-1; Caenorhabditis elegans [Gutternigg 2007]
- Hex1; Ostrinia furnacalis, Paenibacillus sp. TS12, Coccidioides posadasii, uncultured Actinomycetales bacterium [Yang 2008, Sumida 2009, Lunetta 2010, Liu 2011, Chen 2018, Yang 2018, Dong 2019, Jamek 2018]
- Hex2; Paenibacillus sp. TS12, Coccidioides posadasii, uncultured Bacteroidetes bacterium [Sumida 2009, Lunetta 2010, Jamek 2018]
- Hex20; Cellulomonas fimi [Mayer 2006]
- Hex4; Nilaparvata lugens [Zhang 2017]
- HexB; Homo sapiens [Dong 2019]
- HexD; Homo sapiens [Alteen 2016]
- HEXDC; Homo sapiens, Mus musculus [Gutternigg 2009, Alteen 2016]
- hEXO1; Arabidopsis thaliana [Strasser 2007]
- HEXO2; Arabidopsis thaliana, Drosophila melanogaster, Medicago truncatula [Strasser 2007, Koo 2008, Wang 2023]
- HEXO3; Arabidopsis thaliana [Strasser 2007]
- hexosaminidase; Felis catus, uncultured Bacteroidetes bacterium, uncultured Actinomycetales bacterium [Bradbury 2009, Jamek 2018]
- hexosaminidase A; Mus musculus [Arfi 2006]
- hexosaminidase B; Mus musculus [Arfi 2006]
- hexosaminidase D; Homo sapiens, Mus musculus [Gutternigg 2009, Alteen 2016]
- hHexA; Homo sapiens [Tropak 2007a]
- lacto-N-biosidase (UniProt); Lactococcus lactis [Nguyen 2012]
- lnba; Lactococcus lactis [Nguyen 2012]
- lysosomal beta-hexosaminidase; Homo sapiens [Macauley 2005]
- Medtr2g062560; Medicago truncatula [Wang 2023]
- N-acetyl-beta-D-hexosaminidase; Trichomonas vaginalis, Homo sapiens, Lactococcus lactis, Ostrinia furnacalis [Sanon 2005, Olszewska 2007, Tassi 2006, Dudzik 2008, Olszewska 2009, Szajda 2008, Nguyen 2012, Yang 2018]
- N-acetyl-beta-hexosaminidase; Trichinella spiralis, Homo sapiens [Bruce 2006, Ho 2010]
- N-acetylglucosaminidase; Tribolium castaneum [Hogenkamp 2008]
- N-acetylhexosaminidase; Streptomyces plicatus [Amorelli 2008]
- NAG-68; Stachybotrys elegans [Taylor 2002]
- NAG-B; Aeromonas hydrophila [Lan 2008]
- NAG1; Tribolium castaneum [Hogenkamp 2008]
- NAG2; Tribolium castaneum [Hogenkamp 2008]
- Nag3; Cellulomonas fimi, Tribolium castaneum [Mayer 2006, Hogenkamp 2008]
- NagA; Thermotoga maritima MSB8, Aspergillus oryzae [Choi 2009, Vanek 2011]
- NAGase; Scylla serrata, Penaeus vannamei, Bacillus subtilis, Palaemon carinicauda [Xie 2009a, Xie 2009b, Jiang 2019, Sun 2018]
- NagJ; Clostridium perfringens [Ficko-Blean 2009]
- NagZ; Bacillus subtilis [Jiang 2019]
- NAHA; Aspergillus niger, Canavalia ensiformis [Dowd 2007]
- NAHase; Trichomonas vaginalis, Aspergillus oryzae [Sanon 2005, Zeng 2007]
- neutral hexosaminidase C; Bos taurus [Gao 2001]
- O-GlcNAcase; Bos taurus [Gao 2001]
- Pcb-NAHA1; Palythoa caribaeorum [Souza 2008]
- Sfhex; Spodoptera frugiperda [Tomiya 2006]
- SSO3039; Saccharolobus solfataricus [Ferrara 2014]
- SSO3039 (locus name); Saccharolobus solfataricus [Ferrara 2014]
- StrH; Streptococcus pneumoniae [Jiang 2011]
- zymocin alpha-subunit; Kluyveromyces lactis [Jablonowski 2007]

Temperature Range [°C]:
- 30 70 about 45% activity at 30°C, about 75% activity at 40°C, about 95% activity at 50°C, 100% activity at 60°C, about 60% activity at 70°C; Nilaparvata lugens [Zhang 2017]

Temperature Stability [°C]:
- 50 the recombinant enzyme exhibits thermal stability with more than 80-60% activity remaining at 50°C for at least 1 h; Nilaparvata lugens [Zhang 2017]

pH Optimum:
- 6; Nilaparvata lugens [Zhang 2017]

pH Range:
- 4 7 about 70% activity at pH 4.0, about 90% activity at pH 5.0, 100% activity at pH 6.0. about 70% activity at pH 7.0; Nilaparvata lugens [Zhang 2017]

References:
[Trimble 1982] Trimble, R.B.; Tarentino, A.L.; Evans Aumick, G.; Maley, F. endo-beta-N-Acetylglucosaminidase L from Streptomyces plicatus (1982), Methods Enzymol., 83, 603-610.
[Sharma 2003] Sharma, R.; Bukovac, S.; Callahan, J.; Mahuran, D. A single site in human beta-hexosaminidase A binds both 6-sulfate-groups on hexosamines and the sialic acid moiety of GM2 ganglioside (2003), Biochim. Biophys. Acta, 1637, 113-118.
[Taylor 2002] Taylor, G.; Jabaji-Hare, S.; Charest, P.M.; Khan, W. Purification and characterization of an extracellular exochitinase, beta-N-acetylhexosaminidase, from the fungal mycoparasite Stachybotrys elegans (2002), Can. J. Microbiol., 48, 311-319.
[Ramot 2004] Ramot, O.; Viterbo, A.; Friesem, D.; Oppenheim, A.; Chet, I. Regulation of two homodimer hexosaminidases in the mycoparasitic fungus Trichoderma asperellum by glucosamine (2004), Curr. Genet., 45, 205-213.
[Jin 2002] Jin, Y.L.; Jo, Y.Y.; Kim, K.Y.; Shim, J.H.; Kim, Y.W.; Park, R.D. Purification and characterization of beta-N-acetylhexosaminidase from rice seeds (2002), J. Biochem. Mol. Biol., 35, 313-319.
[Mark 2003] Mark, B.L.; Mahuran, D.J.; Cherney, M.M.; Zhao, D.; Knapp, S.; James, M.N. Crystal structure of human beta-hexosaminidase B: understanding the molecular basis of Sandhoff and Tay-Sachs disease (2003), J. Mol. Biol., 327, 1093-1109.
[Jagadeesh 2002] Jagadeesh, B.H.; Prabha, T.N. beta-Hexosaminidase, an enzyme from ripening bell capsicum (Capsicum annuum var variata) (2002), Phytochemistry, 61, 295-300.
[Sanon 2005] Sanon, A.; Tournaire-Arellano, C.; El Hage, S.Y.; Bories, C.; Caujolle, R.; Loiseau, P.M. N-acetyl-beta-D-hexosaminidase from Trichomonas vaginalis: substrate specificity and activity of inhibitors (2005), Biomed. Pharmacother., 59, 245-248.
[Nieder 2004] Nieder, V.; Kutzer, M.; Kren, V.; Gallego, R.G.; Kamerling, J.P.; Elling, L. Screening and characterization of beta-N-acetylhexosaminidases for the synthesis of nucleotide-activated disaccharides (2004), Enzyme Microb. Technol., 34, 407-414.
[Ogawa 2006] Ogawa, M.; Kitagawa, M.; Tanaka, H.; Ueda, K.; Watsuji, T.; Beppu, T.; Kondo, A.; Kawachi, R.; Oku, T.; Nishio, T. A beta-N-acetylhexosaminidase from Symbiobacterium thermophilum; gene cloning, overexpression, purification and characterization (2006), Enzyme Microb. Technol., 38, 457-464.
[Mayer 2006] Mayer, C.; Vocadlo, D.J.; Mah, M.; Rupitz, K.; Stoll, D.; Warren, R.A.; Withers, S.G. Characterization of a beta-N-acetylhexosaminidase and a beta-N-acetylglucosaminidase/beta-glucosidase from Cellulomonas fimi (2006), FEBS J., 273, 2929-2941.
[Andersson 2005] Andersson, S.V.; Sjoegren, E.C.; Magnusson, C.; Gierow, J.P. Sequencing, expression, and enzymatic characterization of beta-hexosaminidase in rabbit lacrimal gland and primary cultured acinar cells (2005), Glycobiology, 15, 211-220.
[Gehlhar 2005] Gehlhar, K.; Peters, M.; Brockmann, K.; van Schijndel, H.; Bufe, A. Characterization of modified allergen extracts by in vitro beta-hexosaminidase release from rat basophils (2005), Int. Arch. Allergy Immunol., 136, 311-319.
[Tomiya 2006] Tomiya, N.; Narang, S.; Park, J.; Abdul-Rahman, B.; Choi, O.; Singh, S.; Hiratake, J.; Sakata, S.; Betenbaugh, M.J.; Palter, K.B.; Lee, Y.C. Purification, characterization, and cloning of a spodoptera frugiperda SF9 beta-N-acetylhexosaminidase that hydrolyzes terminal N-acetylglucosamine on N-glycan core (2006), J. Biol. Chem., 281, 19545-19560.
[Lemieux 2006] Lemieux, M.J.; Mark, B.L.; Cherney, M.M.; Withers, S.G.; Mahuran, D.J.; James, M.N. Crystallographic Structure of Human beta-Hexosaminidase A: Interpretation of Tay-Sachs Mutations and Loss of G(M2) Ganglioside Hydrolysis (2006), J. Mol. Biol., 359, 913-929.
[Arfi 2006] Arfi, A.; Zisling, R.; Richard, E.; Batista, L.; Poenaru, L.; Futerman, A.H.; Caillaud, C. Reversion of the biochemical defects in murine embryonic Sandhoff neurons using a bicistronic lentiviral vector encoding hexosaminidase alpha and beta (2006), J. Neurochem., 96, 1572-1579.
[Bruce 2006] Bruce, A.F.; Gounaris, K. Characterisation of a secreted N-acetyl-beta-hexosaminidase from Trichinella spiralis (2006), Mol. Biochem. Parasitol., 145, 84-93.
[Olszewska 2007] Olszewska, E.; Olszewski, S.; Borzym-Kluczyk, M.; Zwierz, K. Role of N-acetyl-beta-d-hexosaminidase in cholesteatoma tissue (2007), Acta Biochim. Pol., 54, 365-370.
[Aunpad 2007] Aunpad, R.; Rice, D.W.; Sedelnikova, S.; Panbangred, W. Biochemical characterisation of two forms of halo- and thermo-tolerant chitinase C of Salinivibrio costicola expressed in Escherichia coli (2007), Ann. Microbiol., 57, 249-257.
[Akeboshi 2007] Akeboshi, H.; Chiba, Y.; Kasahara, Y.; Takashiba, M.; Takaoka, Y.; Ohsawa, M.; Tajima, Y.; Kawashima, I.; Tsuji, D.; Itoh, K.; Sakuraba, H.; Jigami, Y. Production of recombinant beta-hexosaminidase A, a potential enzyme for replacement therapy for Tay-Sachs and Sandhoff diseases, in the methylotrophic yeast Ogataea minuta (2007), Appl. Environ. Microbiol., 73, 4805-4812.
[Daimon 2007] Daimon, T.; Katsuma, S.; Kang, W.K.; Shimada, T. Functional characterization of chitinase from Cydia pomonella granulovirus (2007), Arch. Virol., 152, 1655-1664.
[Daimon 2006] Daimon, T.; Katsuma, S.; Kang, W.; Shimada, T. Comparative studies of Bombyx mori nucleopolyhedrovirus chitinase and its host ortholog, BmChi-h (2006), Biochem. Biophys. Res. Commun., 345, 825-833.
[Jablonowski 2007] Jablonowski, D.; Schaffrath, R. Zymocin, a composite chitinase and tRNase killer toxin from yeast (2007), Biochem. Soc. Trans., 35, 1533-1537.
[Zeng 2007] Zeng, X.; Sun, Y.; Ye, H.; Liu, J.; Uzawa, H. Synthesis of p-nitrophenyl sulfated disaccharides with beta-D-(6-sulfo)-GlcNAc units using beta-N-acetylhexosaminidase from Aspergillus oryzae in a transglycosylation reaction (2007), Biotechnol. Lett., 29, 1105-1110.
[Tropak 2007a] Tropak, M.B.; Blanchard, J.E.; Withers, S.G.; Brown, E.D.; Mahuran, D. High-throughput screening for human lysosomal beta-N-acetyl hexosaminidase inhibitors acting as pharmacological chaperones (2007), Chem. Biol., 14, 153-164.
[Tassi 2006] Tassi, C.; Angelini, A.; Beccari, T.; Capodicasa, E. Fluorimetric determination of activity and isoenzyme composition of N-acetyl-beta-D-hexosaminidase in seminal plasma of fertile men and infertile patients with secretory azoospermia (2006), Clin. Chem. Lab. Med., 44, 843-847.
[Tropak 2007b] Tropak, M.B.; Mahuran, D. Lending a helping hand, screening chemical libraries for compounds that enhance beta-hexosaminidase A activity in GM2 gangliosidosis cells (2007), FEBS J., 274, 4951-4961.
[Manuel 2007] Manuel, S.G.; Ragunath, C.; Sait, H.B.; Izano, E.A.; Kaplan, J.B.; Ramasubbu, N. Role of active-site residues of dispersin B, a biofilm-releasing beta-hexosaminidase from a periodontal pathogen, in substrate hydrolysis (2007), FEBS J., 274, 5987-5999.
[Jacobson 2007] Jacobson, R.L.; Studentsky, L.; Schlein, Y. Glycolytic and chitinolytic activities of Phlebotomus papatasi (Diptera: Psychodidae) from diverse ecological habitats (2007), Folia Parasitol., 54, 301-309.
[Cattaneo 2006] Cattaneo, F.; Pasini, M.E.; Intra, J.; Matsumoto, M.; Briani, F.; Hoshi, M.; Perotti, M.E. Identification and expression analysis of Drosophila melanogaster genes encoding beta-hexosaminidases of the sperm plasma membrane (2006), Glycobiology, 16, 786-800.
[Dowd 2007] Dowd, P.F.; Johnson, E.T.; Pinkerton, T.S. Oral toxicity of beta-N-acetyl hexosaminidase to insects (2007), J. Agric. Food Chem., 55, 3421-3428.
[Gutternigg 2007] Gutternigg, M.; Kretschmer-Lubich, D.; Paschinger, K.; Rendi?, D.; Hader, J.; Geier, P.; Ranftl, R.; Jantsch, V.; Lochnit, G.; Wilson, I.B. Biosynthesis of truncated N-linked oligosaccharides results from non-orthologous hexosaminidase-mediated mechanisms in nematodes, plants, and insects (2007), J. Biol. Chem., 282, 27825-27840.
[Rattanakit 2007] Rattanakit, N.; Yano, S.; Plikomol, A.; Wakayama, M.; Tachiki, T. Purification of Aspergillus sp. S1-13 chitinases and their role in saccharification of chitin in mash of solid-state culture with shellfish waste (2007), J. Biosci. Bioeng., 103, 535-541.
[Scaffidi 2007] Scaffidi, A.; Stubbs, K.A.; Dennis, R.J.; Taylor, E.J.; Davies, G.J.; Vocadlo, D.J.; Stick, R.V. A 1-acetamido derivative of 6-epi-valienamine: an inhibitor of a diverse group of beta-N-acetylglucosaminidases (2007), Org. Biomol. Chem., 5, 3013-3019.
[Strasser 2007] Strasser, R.; Bondili, J.S.; Schoberer, J.; Svoboda, B.; Liebminger, E.; Gloessl, J.; Altmann, F.; Steinkellner, H.; Mach, L. Enzymatic properties and subcellular localization of Arabidopsis beta-N-acetylhexosaminidases (2007), Plant Physiol., 145, 5-16.
[Koo 2008] Koo, I.C.; Ohol, Y.M.; Wu, P.; Morisaki, J.H.; Cox, J.S.; Brown, E.J. Role for lysosomal enzyme beta-hexosaminidase in the control of mycobacteria infection (2008), Proc. Natl. Acad. Sci. USA, 105, 710-715.
[Souza 2008] Souza, D.S.; Grossi-de-Sa, M.F.; Silva, L.P.; Franco, O.L.; Gomes-Junior, J.E.; Oliveira, G.R.; Rocha, T.L.; Magalhaes, C.P.; Marra, B.M.; Grossi-de-Sa, M.; Romano, E.; de Sa, C.M.; Kombrink, E.; Jimenez, A.V.; Abreu, L.R. Identification of a novel beta-N-acetylhexosaminidase (Pcb-NAHA1) from marine Zoanthid Palythoa caribaeorum (Cnidaria, Anthozoa, Zoanthidea) (2008), Protein Expr. Purif., 58, 61-69.
[Dudzik 2008] Dudzik, D.; Knas, M.; Gocal, M.; Borzym-Kluczyk, M.; Szajda, S.D.; Knas-Karaszewska, K.; Tomaszewski, J.; Zwierz, K. Activity of N-acetyl-beta-D-hexosaminidase (HEX) and its isoenzymes A and B in human milk during the first 3 months of breastfeeding (2008), Adv. Med. Sci., 53, 300-304.
[Gutternigg 2009] Gutternigg, M.; Rendic, D.; Voglauer, R.; Iskratsch, T.; Wilson, I.B. Mammalian cells contain a second nucleocytoplasmic hexosaminidase (2009), Biochem. J., 419, 83-90.
[Amorelli 2008] Amorelli, B.; Yang, C.; Rempel, B.; Withers, S.G.; Knapp, S. N-Acetylhexosaminidase inhibitory properties of C-1 homologated GlcNAc- and GalNAc-thiazolines (2008), Bioorg. Med. Chem. Lett., 18, 2944-2947.
[Lan 2008] Lan, X.; Zhang, X.; Kodaira, R.; Zhou, Z.; Shimosaka, M. Gene cloning, expression, and characterization of a second beta-N-acetylglucosaminidase from the chitinolytic bacterium Aeromonas hydrophila strain SUWA-9 (2008), Biosci. Biotechnol. Biochem., 72, 492-498.
[Rountree 2009] Rountree, J.S.; Butters, T.D.; Wormald, M.R.; Boomkamp, S.D.; Dwek, R.A.; Asano, N.; Ikeda, K.; Evinson, E.L.; Nash, R.J.; Fleet, G.W. Design, synthesis, and biological evaluation of enantiomeric beta-N-acetylhexosaminidase inhibitors LABNAc and DABNAc as potential agents against Tay-Sachs and Sandhoff disease (2009), ChemMedChem, 4, 378-392.
[Olszewska 2009] Olszewska, E.; Borzym-Kluczyk, M.; Rzewnicki, I.; Rutkowska, J.; Knas, M.; Rogowski, M.; Waniewska, E.; Wielgosz, R. Hexosaminidase as a new potential marker for larynx cancer (2009), Clin. Biochem., 42, 1187-1189.
[Yang 2008] Yang, Q.; Liu, T.; Liu, F.; Qu, M.; Qian, X. A novel beta-N-acetyl-D-hexosaminidase from the insect Ostrinia furnacalis (Guenee) (2008), FEBS J., 275, 5690-5702.
[Kim 2009] Kim, Y.K.; Kim, K.R.; Kang, D.G.; Jang, S.Y.; Kim, Y.H.; Cha, H.J. Suppression of beta-N-acetylglucosaminidase in the N-glycosylation pathway for complex glycoprotein formation in Drosophila S2 cells (2009), Glycobiology, 19, 301-308.
[Szajda 2008] Szajda, S.D.; Snarska, J.; Jankowska, A.; Puchalski, Z.; Zwierz, K. Isoenzymes A and B of N-acetyl-beta-D-hexosaminidase in serum and urine of patients with pancreatic cancer (2008), Hepatogastroenterology, 55, 695-698.
[Hogenkamp 2008] Hogenkamp, D.G.; Arakane, Y.; Kramer, K.J.; Muthukrishnan, S.; Beeman, R.W. Characterization and expression of the beta-N-acetylhexosaminidase gene family of Tribolium castaneum (2008), Insect Biochem. Mol. Biol., 38, 478-489.
[Bradbury 2009] Bradbury, A.M.; Morrison, N.E.; Hwang, M.; Cox, N.R.; Baker, H.J.; Martin, D.R. Neurodegenerative lysosomal storage disease in European Burmese cats with hexosaminidase beta-subunit deficiency (2009), Mol. Genet. Metab., 97, 53-59.
[Gao 2001] Gao, Y.; Wells, L.; Comer, F.I.; Parker, G.J.; Hart, G.W. Dynamic O-glycosylation of nuclear and cytosolic proteins: cloning and characterization of a neutral, cytosolic beta-N-acetylglucosaminidase from human brain (2001), J. Biol. Chem., 276, 9838-9845.
[Macauley 2005] Macauley, M.S.; Whitworth, G.E.; Debowski, A.W.; Chin, D.; Vocadlo, D.J. O-GlcNAcase uses substrate-assisted catalysis: kinetic analysis and development of highly selective mechanism-inspired inhibitors (2005), J. Biol. Chem., 280, 25313-25322.
[Stubbs 2006] Stubbs, K.A.; Zhang, N.; Vocadlo, D.J. A divergent synthesis of 2-acyl derivatives of PUGNAc yields selective inhibitors of O-GlcNAcase (2006), Org. Biomol. Chem., 4, 839-845.
[Ho 2010] Ho, C.W.; Popat, S.D.; Liu, T.W.; Tsai, K.C.; Ho, M.J.; Chen, W.H.; Yang, A.S.; Lin, C.H. Development of GlcNAc-inspired iminocyclitiols as potent and selective N-acetyl-beta-hexosaminidase inhibitors (2010), Chem. Biol., 5, 489-497.
[Kokuho 2010] Kokuho, T.; Yasukochi, Y.; Watanabe, S.; Inumaru, S. Molecular cloning and expression profile analysis of a novel beta-D-N-acetylhexosaminidase of domestic silkworm (Bombyx mori) (2010), Genes Cells, 15, 525-536.
[Ficko-Blean 2009] Ficko-Blean, E.; Gregg, K.J.; Adams, J.J.; Hehemann, J.H.; Czjzek, M.; Smith, S.P.; Boraston, A.B. Portrait of an enzyme, a complete structural analysis of a multimodular beta-N-acetylglucosaminidase from Clostridium perfringens (2009), J. Biol. Chem., 284, 9876-9884.
[Xie 2009a] Xie, J.; Chen, C.; Yan, Y.; Zhang, J.; Lin, J.; Wang, Q.; Zhou, H.; Chen, Q. Inactivation kinetics of beta-N-acetyl-D-glucosaminidase from green crab (Scylla serrata) in dioxane solution (2009), J. Biomol. Struct. Dyn., 26, 509-515.
[Xie 2009b] Xie, X.L.; Huang, Q.S.; Wang, Y.; Ke, C.H.; Chen, Q.X. Modification and modificatory kinetics of the active center of prawn beta-N-acetyl-D-glucosaminidase (2009), J. Biomol. Struct. Dyn., 26, 781-786.
[Choi 2009] Choi, K.H.; Seo, J.Y.; Park, K.M.; Park, C.S.; Cha, J. Characterization of glycosyl hydrolase family 3 beta-N-acetylglucosaminidases from Thermotoga maritima and Thermotoga neapolitana (2009), J. Biosci. Bioeng., 108, 455-459.
[Sumida 2009] Sumida, T.; Ishii, R.; Yanagisawa, T.; Yokoyama, S.; Ito, M. Molecular cloning and crystal structural analysis of a novel beta-N-acetylhexosaminidase from Paenibacillus sp. TS12 capable of degrading glycosphingolipids (2009), J. Mol. Biol., 392, 87-99.
[Lunetta 2010] Lunetta, J.M.; Johnson, S.M.; Pappagianis, D. Molecular cloning, characterization and expression analysis of two beta-N-acetylhexosaminidase homologs of Coccidioides posadasii (2010), Med. Mycol., 48, 744-756.
[Vanek 2011] Vanek, O.; Brynda, J.; Hofbauerova, K.; Kukacka, Z.; Pachl, P.; Bezouska, K.; Rezacova, P. Crystallization and diffraction analysis of beta-N-acetylhexosaminidase from Aspergillus oryzae (2011), Acta Crystallogr. Sect. F, 67, 498-503.
[Liu 2011] Liu, T.; Zhang, H.; Liu, F.; Wu, Q.; Shen, X.; Yang, Q. Structural determinants of an insect beta-N-Acetyl-D-hexosaminidase specialized as a chitinolytic enzyme (2011), J. Biol. Chem., 286, 4049-4058.
[Jiang 2011] Jiang, Y.L.; Yu, W.L.; Zhang, J.W.; Frolet, C.; Di Guilmi, A.M.; Zhou, C.Z.; Vernet, T.; Chen, Y. Structural basis for the substrate specificity of a novel {beta}-N-acetyl-hexosaminidase StrH from Streptococcus pneumoniae R6 (2011), J. Biol. Chem., 286, 43004-43012.
[Ferrara 2014] Ferrara, M.C.; Cobucci-Ponzano, B.; Carpentieri, A.; Henrissat, B.; Rossi, M.; Amoresano, A.; Moracci, M. The identification and molecular characterization of the first archaeal bifunctional exo-beta-glucosidase/N-acetyl-beta-glucosaminidase demonstrate that family GH116 is made of three functionally distinct subfamilies (2014), Biochim. Biophys. Acta, 1840, 367-377.
[Nguyen 2012] Nguyen, H.A.; Nguyen, T.H.; K?en, V.; Eijsink, V.G.; Haltrich, D.; Peterbauer, C.K. Heterologous expression and characterization of an N-acetyl-beta-D-hexosaminidase from Lactococcus lactis ssp. lactis IL1403 (2012), J. Agric. Food Chem., 60, 3275-3281.
[Bojarova 2019] Bojarova, P.; Kulik, N.; Slamova, K.; Hubalek, M.; Kotik, M.; Cvacka, J.; Pelantova, H.; Kren, V. Selective beta-N-acetylhexosaminidase from Aspergillus versicolor-a tool for producing bioactive carbohydrates (2019), Appl. Microbiol. Biotechnol., 103, 1737-1753 .
[Alteen 2016] Alteen, M.G.; Oehler, V.; Nemcovicova, I.; Wilson, I.B.; Vocadlo, D.J.; Gloster, T.M. Mechanism of human nucleocytoplasmic hexosaminidase D (2016), Biochemistry, 55, 2735-2747 .
[Chen 2018] Chen, W.; Shen, S.; Dong, L.; Zhang, J.; Yang, Q. Selective inhibition of beta-N-acetylhexosaminidases by thioglycosyl-naphthalimide hybrid molecules (2018), Bioorg. Med. Chem., 26, 394-400 .
[Yang 2018] Yang, H.; Liu, T.; Qi, H.; Huang, Z.; Hao, Z.; Ying, J.; Yang, Q.; Qian, X. Design and synthesis of thiazolylhydrazone derivatives as inhibitors of chitinolytic N-acetyl-beta-D-hexosaminidase (2018), Bioorg. Med. Chem., 26, 5420-5426 .
[Dong 2019] Dong, L.; Shen, S.; Chen, W.; Lu, H.; Xu, D.; Jin, S.; Yang, Q.; Zhang, J. Glycosyl triazoles as novel insect beta-N-acetylhexosaminidase OfHex1 inhibitors Design, synthesis, molecular docking and MD simulations (2019), Bioorg. Med. Chem., 27, 2315-2322 .
[Jiang 2019] Jiang, S.; Jiang, H.; Zhou, Y.; Jiang, S.; Zhang, G. High-level expression of beta-N-acetylglucosaminidase BsNagZ in Pichia pastoris to obtain GlcNAc (2019), Bioprocess Biosyst. Eng., 42, 611-619 .
[Kulik 2015] Kulik, N.; Slamova, K.; Ettrich, R.; Kren, V. Computational study of beta-N-acetylhexosaminidase from Talaromyces flavus, a glycosidase with high substrate flexibility (2015), BMC Bioinformatics, 16, 28 .
[Wang 2018] Wang, M.; Zhang, X.Y.; Guo, R.R.; Cai, Z.P.; Hu, X.C.; Chen, H.; Wei, S.; Voglmeir, J.; Liu, L. Cloning, purification and biochemical characterization of two beta-N-acetylhexosaminidases from the mucin-degrading gut bacterium Akkermansia muciniphila (2018), Carbohydr. Res., 457, 1-7 .
[Jamek 2018] Jamek, S.B.; Muschiol, J.; Holck, J.; Zeuner, B.; Busk, P.K.; Mikkelsen, J.D.; Meyer, A.S. Loop protein engineering for improved transglycosylation activity of a beta-N-acetylhexosaminidase (2018), ChemBioChem, 19, 1858-1865 .
[Skerlova 2018] Skerlova, J.; Blaha, J.; Pachl, P.; Hofbauerova, K.; Kukacka, Z.; Man, P.; Pompach, P.; Novak, P.; Otwinowski, Z.; Brynda, J.; Vanek, O.; Rezacova, P. Crystal structure of native beta-N-acetylhexosaminidase isolated from Aspergillus oryzae sheds light onto its substrate specificity, high stability, and regulation by propeptide (2018), FEBS J., 285, 580-598 .
[Sun 2018] Sun, Y.; Zhang, J.; Xiang, J. Molecular characterization and function of beta-N-acetylglucosaminidase from ridgetail white prawn Exopalaemon carinicauda (2018), Gene, 648, 12-20 .
[Wang 2019] Wang, M.; Zheng, F.; Wang, T.; Lyu, Y.M.; Alteen, M.G.; Cai, Z.P.; Cui, Z.L.; Liu, L.; Voglmeir, J. Characterization of Stackebrandtia nassauensis GH 20 beta-hexosaminidase, a versatile biocatalyst for chitobiose degradation (2019), Int. J. Mol. Sci., 20, 1243 .
[Zhang 2017] Zhang, Y.; Ji, J.; Zhao, X.; Jin, R.; Li, J.; Wan, H. Expression, purification and enzymatic properties of a beta-N-acetylhexosaminidase from brown planthopper, Nilaparvata lugens (2017), J. Asia Pac. Entomol., 20, 1340-1343 .
[Lv 2019] Lv, C.; Gu, T.; Xu, K.; Gu, J.; Li, L.; Liu, X.; Zhang, A.; Gao, S.; Li, W.; Zhao, G. Biochemical characterization of a beta-N-acetylhexosaminidase from Streptomyces alfalfae and its application in the production of N-acetyl-D-glucosamine (2019), J. Biosci. Bioeng., 128, 135-141 .
[Shen 2018] Shen, S.; Chen, W.; Dong, L.; Yang, Q.; Lu, H.; Zhang, J. Design and synthesis of naphthalimide group-bearing thioglycosides as novel beta-N-acetylhexosaminidases inhibitors (2018), J. Enzyme Inhib. Med. Chem., 33, 445-452 .
[Tropak 2015] Tropak, M.B.; Zhang, J.; Yonekawa, S.; Rigat, B.A.; Aulakh, V.S.; Smith, M.R.; Hwang, H.J.; Ciufolini, M.A.; Mahuran, D.J. Pyrimethamine derivatives insight into binding mechanism and improved enhancement of mutant beta-N-acetylhexosaminidase activity (2015), J. Med. Chem., 58, 4483-4493 .
[Wang 2023] Wang, Y.H.; Liu, W.; Cheng, J.; Li, R.J.; Wen, J.; Mysore, K.S.; Xie, Z.P.; Reinhardt, D.; Staehelin, C. An extracellular beta-N-acetylhexosaminidase of Medicago truncatula hydrolyzes chitooligosaccharides and is involved in arbuscular mycorrhizal symbiosis but not required for nodulation (2023), New Phytol., 239, 1954-1973.